Pathway figure: Metabolic pathway of fluoxetine
Paper: Metabolic N-Dealkylation and N-Oxidation as Elucidators of the Role of Alkylamino Moieties in Drugs Acting at Various Receptors. Babiker M. EH-Haj. Molecules. 2021 Apr;26(7):1917. PMC8036657, F10
